Pathway figure: Bidirectional interaction between Trp metabolism and gut microbiota
Paper: Molecular mechanisms and therapeutic potential of tryptophan metabolism in gut-brain signaling transduction: a narrative review. Jiuba Zhang, et al. J Neuroinflammation. 2026;23(NA). PMC13094116, F2

Caption: Bidirectional interaction between Trp metabolism and gut microbiota. In the gastrointestinal system, gut microbiota regulate Trp metabolism through two primary pathways. These include direct catabolism of Trp into indole and its derivatives, and modulation of Trp flux via microbial metabolites like SCFAs and LPS, which affect enzymes such as IDO1. Conversely, Trp and its metabolites reciprocally shape the composition of gut microbial communities. The extra-intestinal regulatory effects of gut microbiota-mediated Trp metabolism involve multiple mechanisms. These include vagal nerve stimulation for neural signaling, AhR-mediated modulation of T cell differentiation, mitigation of neuronal damage by controlling neurotoxic metabolites like QA, and systemic effects through the circulatory spread of microbial Trp-derived metabolites
